Schematic diagram of HIF proteins
The role of hypoxia in inflammatory disease (Review). JOHN BIDDLESTONE, et al. Int J Mol Med. 2015 Apr;35(4):859-869. PMC4356629, F1

(A) Schematic diagram of HIF proteins. Boxes represent different protein domains. The hydroxylation sites for HIF-1α and HIF-2α are noted above the schematic structure. (B) Schematic diagram of HIF pathway. In the presence of oxygen (normoxia), c bind to HIF-1α and catalyse the hydroxylation of proline residues. Once hydroxylated, HIF-1α binds rapidly to the vHL, which results in its polyubiquitination. This targets HIF-1α for proteasome-mediated degradation. In the presence of low oxygen (hypoxia), HIF-1α is stabilized and can translocate to the nucleus. HIF-1α dimerises with its partner HIF-1β and transactivates target genes containing hypoxia response elements (HREs). HIF, hypoxia-inducible factor; vHL, von Hippel Lindau; bHLH, basic helix-loop-helix; CTAD, C-terminal transactivation domain; LZIP, leucine zipper; NLS, nuclear localisation signal; ODD, oxygen-dependent domain; PAS, Per/ARNT/Sim domain.

Candidate Mus musculus genes, from OCR of the figure and alias matching: Hif1a, Hif3a, Vhl
